# PCAF complex

Organism: Homo sapiens

## Subunits
Histone acetyltransferase KAT2B (KAT2B, UniProt Q92831), EC 2.3.1.48. Functions as a histone acetyltransferase (HAT) to promote transcriptional activation. Has significant histone acetyltransferase activity with core histones (H3 and H4), and also with nucleosome core particles. Inhibits cell-cycle progression and counteracts the mitogenic activity of the adenoviral oncoprotein E1A. In case of HIV-1 infection, it is recruited by the viral protein Tat. Regulates Tat's transactivating activity and may help inducing chromatin remodeling of proviral genes.
Transcription initiation protein SPT3 homolog (SUPT3H, UniProt O75486). Probable transcriptional activator.
Transcriptional adapter 2-alpha (TADA2A, UniProt O75478). Component of the ATAC complex, a complex with histone acetyltransferase activity on histones H3 and H4. Required for the function of some acidic activation domains, which activate transcription from a distant site (By similarity). Binds double-stranded DNA. Binds dinucleosomes, probably at the linker region between neighboring nucleosomes. Plays a role in chromatin remodeling.
Transcriptional adapter 3 (TADA3, UniProt O75528). Functions as a component of the PCAF complex. The PCAF complex is capable of efficiently acetylating histones in a nucleosomal context. The PCAF complex could be considered as the human version of the yeast SAGA complex. Also known as a coactivator for p53/TP53-dependent transcriptional activation. Component of the ATAC complex, a complex with histone acetyltransferase activity on histones H3 and H4.
Transcription initiation factor TFIID subunit 10 (TAF10, UniProt Q12962). TAFs are components of the transcription factor IID (TFIID) complex, PCAF histone acetylase complex and TBP-free TAFII complex (TFTC). TIIFD is a multimeric protein complex that plays a central role in mediating promoter responses to various activators and repressors.
Transcription initiation factor TFIID subunit 12 (TAF12, UniProt Q16514). TAFs are components of the transcription factor IID (TFIID) complex, PCAF histone acetylase complex and TBP-free TAFII complex (TFTC). TAFs components-TIIFD are essential for mediating regulation of RNA polymerase transcription.
TAF5-like RNA polymerase II p300/CBP-associated factor-associated factor 65 kDa subunit 5L (TAF5L, UniProt O75529). Functions as a component of the PCAF complex. The PCAF complex is capable of efficiently acetylating histones in a nucleosomal context. The PCAF complex could be considered as the human version of the yeast SAGA complex.
TAF6-like RNA polymerase II p300/CBP-associated factor-associated factor 65 kDa subunit 6L (TAF6L, UniProt Q9Y6J9). Functions as a component of the PCAF complex. The PCAF complex is capable of efficiently acetylating histones in a nucleosomal context. The PCAF complex could be considered as the human version of the yeast SAGA complex.
Transcription initiation factor TFIID subunit 9 (TAF9, UniProt Q16594). Essential for cell viability. TAF9 and TAF9B are involved in transcriptional activation as well as repression of distinct but overlapping sets of genes. May have a role in gene regulation associated with apoptosis. TAFs are components of the transcription factor IID (TFIID) complex, the TBP-free TAFII complex (TFTC), the PCAF histone acetylase complex and the STAGA transcription coactivator-HAT complex. TFIID or TFTC are essential for the regulation of RNA polymerase II-mediated transcription.
Transformation/transcription domain-associated protein (TRRAP, UniProt Q9Y4A5). Adapter protein, which is found in various multiprotein chromatin complexes with histone acetyltransferase activity (HAT), which gives a specific tag for epigenetic transcription activation. Component of the NuA4 histone acetyltransferase complex which is responsible for acetylation of nucleosomal histones H4 and H2A. Plays a central role in MYC transcription activation, and also participates in cell transformation by MYC. Required for p53/TP53-, E2F1- and E2F4-mediated transcription activation. Also involved in transcription activation mediated by the adenovirus E1A, a viral oncoprotein that deregulates transcription of key genes. Probably acts by linking transcription factors such as E1A, MYC or E2F1 to HAT complexes such as STAGA thereby allowing transcription activation. Probably not required in the steps following histone acetylation in processes of transcription activation. May be required for the mitotic checkpoint and normal cell cycle progression. Component of a SWR1-like complex that specifically mediates the removal of histone H2A.Z/H2AFZ from the nucleosome.